MNXR205996: reaction in the MetaNetX namespace

Reaction: EXP 3174 (MNXM1108320) [side 1] = EXP 3174 (MNXM1108320) [side 2]
Mass and charge balanced. Transport between compartments.

The same reaction in each source database:
- VMH LST4EXPTDhc: Losartan-E3174/ losartan-M6 [extracellular] => Losartan-E3174/ losartan-M6 [cytosol]
- VMH LST4EXPitr: Losartan-E3174/ losartan-M6 [endoplasmic reticulum] => Losartan-E3174/ losartan-M6 [cytosol]
- VMH LST4EXPte: Losartan-E3174/ losartan-M6 [cytosol] => Losartan-E3174/ losartan-M6 [extracellular]
- VMH LST4EXPtepp: Losartan-E3174/ losartan-M6 [cytosol] => Losartan-E3174/ losartan-M6 [periplasm]
- VMH LST4EXPtex: Losartan-E3174/ losartan-M6 [extracellular] => Losartan-E3174/ losartan-M6 [periplasm]
